Pathway figure: Summary of the postulated protective mechanism of cilastatin against gentamicin-induced AKI
Paper: Nephroprotective Effect of Cilastatin against Gentamicin-Induced Renal Injury In Vitro and In Vivo without Altering Its Bactericidal Efficiency. Juan Carlos Jado, et al. Antioxidants (Basel). 2020 Sep;9(9):821. PMC7555100, F12

Caption: Summary of the postulated protective mechanism of cilastatin against gentamicin-induced AKI. Megalin, an endocytic receptor located in the cholesterol lipid rafts on the brush border apical side of renal proximal tubular epithelial cells, is the main route for the entry and accumulation of gentamicin. On the left panel, intracellular gentamicin promotes direct tubular damage affecting the mitochondria and increased Fas expression that leads (after its clustering with FasL) to apoptosis and cell death and finally to oxidative stress and inflammation, which exacerbates and amplifies the kidney injury. On the right panel, cilastatin binding to the brush border membrane dehydropeptidase-I (DHP-I) in cholesterol lipids rafts causes a significant reduction in gentamicin uptake and cancels the initial step of extrinsic pathway of gentamicin-induced proximal cell apoptosis, reducing caspase 8, 3 and 9 activations, and oxidative and proinflammatory signaling pathways, thereby protecting tubular cells. ROS, reactive oxygen species.
